A drug group

The drug group described above: Lifitegrast
KEGG drug group DG01389

[Members]
* D10374  Lifitegrast (USAN/INN)  <US>
* D10392  Lifitegrast sodium (USAN)

[Comment]
* ATC code: S01XA25
